Heme oxygenase (staphylobilin-producing) (gene ISDG, UniProt Q4L849, HMDBP14059); also called Heme-degrading monooxygenase, Iron-regulated surface determinant, Iron-responsive surface determinant

Organism: Staphylococcus haemolyticus JCSC1435
EC: 1.14.99.48
Specific function: Allows bacterial pathogens to use the host heme as an iron source. Catalyzes the oxidative degradation of the heme macrocyclic porphyrin ring to the oxo-bilirubin chromophore staphylobilin (a mixture of the linear tetrapyrroles 5-oxo-delta-bilirubin and 15-oxo-beta-bilirubin) in the presence of a suitable electron donor such as ascorbate or NADPH--cytochrome P450 reductase, with subsequent release of free iron.
Domains: ABM (PF03992)

Pathways
Biosynthesis of secondary metabolites (map01110); Porphyrin and chlorophyll metabolism (map00860)

Gene Ontology
Biological process: iron import into cell; heme catabolic process
Cellular component: cytoplasm
Molecular function: monooxygenase activity; iron ion binding; heme binding; heme oxygenase (decyclizing) activity

References
PMID 16237012